Possible Homo sapiens genes, matched automatically to the figure's text: CD4, TH, DOHH, SAT1, FOXO3
Possible Mus musculus genes, matched automatically to the figure's text: Cd4, Th, Dohh, Sat1, Foxo3

Caption: Overall role of polyamines in inflammatory processes of immune subsets. Sparked by three high-impact publications, the role of polyamine on CD4+ T-cell physiology is highly controversial (A). In the first publication, (i) blockade of polyamine synthesis led to unstable lineage fidelity, resulting in uncontrolled inflammation. In the other publications, (ii) polyamine blockade led to the amelioration of experimental autoimmune encephalomyelitis (EAE) by preventing inflammatory Th17 pathogenesis and inducing a regulatory T-cell phenotype. In the only study to date that directly examines polyamine function in CD8+ T-cells, the authors found thorough CRISPR screening that the deletion of ODC1 led to enhanced cytotoxicity and the degranulation of T-cells (B). In myeloid lineage, cells and microglia polyamines are uniformly associated with inhibition of inflammation and autoimmune phenotypes (C). In dendritic cells (DCs), a metabolic positive feedforward loop instigated by IFN-y and/or TGF-b results in a tolerogenic phenotype (D). Blockade of many aspects of this pathway in DCs leads to increased autoimmune inflammation. Figure created with BioRender.com.
Paper: Polyamine Immunometabolism: Central Regulators of Inflammation, Cancer and Autoimmunity. Tzu-yi Chia, et al. Cells. 2022 Mar;11(5):896. PMC8909056, F1
Pathway figure: Polyamine Immunometabolism: Central Regulators of Inflammation, Cancer and Autoimmunity
